MNXR185745: D-stereospecific aminopeptidase

Reaction: D-Amino-Acids (MNXM507461) + N-Terminal amino acid (MNXM729030) = Protein-With-N-Terminal-D-AminoAcids (MNXM732502) + H2O (WATER)
Not balanced or not checked.
Compounds:
- D-Amino-Acids (MNXM507461; seedM:cpd26810), C2H4NO2*, charge 0, SMILES [*][C@@H]([NH3+])C(=O)[O-]
- N-Terminal amino acid (MNXM729030; keggC:C01076), C2H3NO*2, charge 0, SMILES [*]C(=O)[C@H]([*])N
- Protein-With-N-Terminal-D-AminoAcids (MNXM732502; seedM:cpd27958), C4H6N2O2*3, charge 1, SMILES [*]C(=O)[C@H]([*])NC(=O)[C@@H]([*])[NH3+]
- H2O (WATER; mnx:WATER), H2O, charge 0, SMILES [H]O[H]
EC numbers: 3.4.11.19 (D-stereospecific aminopeptidase)

The same reaction in each source database:
- ModelSEED rxn44472: H2O + Protein-With-N-Terminal-D-AminoAcids = N-Terminal amino acid + D-Amino-Acids
